Organism: Neospora caninum Liverpool
Source: Library of Apicomplexan Metabolic Pathways (LAMP)

Enzymes:
- 2-methylcitrate synthase; EC Number: 2.3.3.5; Gene id: NCLIV_024780
- 2-methylisocitrate lyase; EC Number: 4.1.3.30; Gene id: NCLIV_000780
- aconitate hydratase; EC Number: 4.2.1.3; Gene id: NCLIV_046260
- 2-methylcitrate dehydratase; EC Number: 4.2.1.79; Gene id: NCLIV_013410
- Pyruvate carboxylase; EC Number: 6.4.1.1; Gene id: NCLIV_028990

The pathway described above is: 2-Methylcitrate cycle

Many organisms can provide carbon source in the form of acetyl-CoA for fatty acid biosynthesis via the tricarboxylic acid (citrate) shuttle (TCA cycle). Mitochondrial pyruvate dehydrogenase is absent and the complex is localised to the apicoplast in apicomplexans such as Plasmodium, Toxoplasma and Neospora. This suggests that the TCA cycle depends on other oxidation/degradation pathways rather than glycolysis derived pyruvate for acetyl-CoA. The enzymes for the complete Leucine, isoleucine and valine degradation pathway are present in Toxoplasma gondii and Neospora caninum genomes. The degradation of isoleucine and valine leads to the production of propionyl-CoA, which is toxic and inhibits cell growth [1]. The methyl-citrate cycle, a pathway present in bacteria and fungi can metabolise propionyl-CoA into pyruvate which can be used as a source of carbon [2]. The genes for the enzymes catalysing this 2-methylcitrate cycle is present in N. caninum as in T. gondii [3].

Sources and fates of metabolites:
- substrate Propanoyl-CoA, from Leucine, isoleucine and valine metabolism
- product Succinate, used in Tricarboxylic acid (TCA) cycle
